MNXR117407: ATP diphosphohydrolase (phosphate-forming)

Reaction: CMP + 2 H(+) + 2 phosphate = CTP + 2 H2O
Mass and charge balanced.
Compounds:
- CMP (MNXM1103302; chebi:60377), C9H12N3O8P, charge -2, SMILES NC1=NC(=O)N([C@@H]2O[C@H](COP(=O)([O-])[O-])[C@@H](O)[C@H]2O)C=C1
- H(+) (MNXM1; mnx:PROTON), H, charge 1, SMILES [H+]
- phosphate (MNXM9; chebi:43474), HO4P, charge -2, SMILES [H]OP(=O)([O-])[O-]
- CTP (MNXM1103718; chebi:37563), C9H12N3O14P3, charge -4, SMILES NC1=NC(=O)N([C@@H]2O[C@H](COP(=O)([O-])OP(=O)([O-])OP(=O)([O-])[O-])[C@@H](O)[C@H]2O)C=C1
- H2O (WATER; mnx:WATER), H2O, charge 0, SMILES [H]O[H]
EC numbers: 3.6.1.5 (apyrase)

The same reaction in each source database:
- MetaCyc RXN-12200 (ATP diphosphohydrolase (phosphate-forming)): 2 H2O + CTP => 2 H+ + 2 phosphate + CMP
- Rhea 64908: CTP + 2 H2O = CMP + 2 phosphate + 2 H(+)
- ModelSEED rxn22519 (ATP diphosphohydrolase (phosphate-forming); RXN-12200.c): 2 H2O + CTP = 2 Phosphate + CMP + 3 H+
